PCBP2: innate immunity interactions
Curated in InnateDB. Organism: Homo sapiens.

- ADRB2 interacts with PCBP2 (physical association). coimmunoprecipitation, epithelial cell, embryonic kidney cell line, PMID 23798571; affinity chromatography technology, PMID 23798571
- Complex of 3 interactors (physical association). anti tag coimmunoprecipitation, embryonic kidney cell line, PMID 19881509
- EED interacts with PCBP2 (physical association). anti bait coimmunoprecipitation, epithelial cell, prostate gland, PMID 24457600; affinity chromatography technology, PMID 24457600
- IFNAR2 interacts with PCBP2 (physical association). coimmunoprecipitation, epithelial cell, cervical cancer cell line, PMID 18687895
- PCBP2 interacts with DDX58 (physical association). anti tag coimmunoprecipitation, embryonic kidney cell line, PMID 19881509
- PCBP2 interacts with IFIH1 (physical association). anti tag coimmunoprecipitation, embryonic kidney cell line, PMID 19881509; affinity chromatography technology, PMID 19881509
- PCBP2 interacts with ITCH (physical association). anti tag coimmunoprecipitation, embryonic kidney cell line, PMID 19881509; affinity chromatography technology, PMID 19881509
- PCBP2 interacts with MAPKAP1 (physical association). coimmunoprecipitation, epithelial cell, cervical cancer cell line, PMID 18687895
- PCBP2 interacts with MAVS (physical association). two hybrid, PMID 19881509; anti tag coimmunoprecipitation, embryonic kidney cell line, PMID 19881509; anti bait coimmunoprecipitation, epithelial cell, connective tissue, PMID 19881509; affinity chromatography technology, PMID 19881509